# TFAP2B (transcription factor AP-2 beta)

Organism: Homo sapiens
Source: OmniPath curated transcription factor targets

Targets, with the resources that list them (5):
- ERBB2 (erb-b2 receptor tyrosine kinase 2): CollecTRI, DoRothEA, ExTRI, GEREDB, NTNU.Curated, TRRUST; PMID 10645007, 11485026
- PTGDS (prostaglandin D2 synthase): CollecTRI, DoRothEA, DoRothEA-A, ExTRI, HTRI, HTRIdb, SIGNOR, TRRUST; PMID 15743775, 17574780
- ADIPOQ (adiponectin, C1Q and collagen domain containing): CollecTRI, DoRothEA, ExTRI, SIGNOR, TRRUST; PMID 16954217, 19325541, 20097161, 21345437
- DRD1 (dopamine receptor D1): CollecTRI, DoRothEA, RegNetwork, TRED, TRRUST; PMID 10640692
- CRYAB (crystallin alpha B): CollecTRI, DoRothEA, ExTRI, SIGNOR, TRRUST; PMID 21556774
